Organism: Homo sapiens
Source: DisGeNet, disease

Members (6):
- ABCB11, ABCB4, ATP8B1, NR1H4, TNF, VCAM1

Category: Familial intrahepatic cholestasis of pregnancy